Organism: Homo sapiens
Source: Surfaceome, subclasses

Members (20):
- SLC22A1, SLC22A11, SLC22A12, SLC22A13, SLC22A14, SLC22A15, SLC22A16, SLC22A17, SLC22A2, SLC22A20P, SLC22A23, SLC22A25, SLC22A3, SLC22A4, SLC22A5, SLC22A6, SLC22A7, SLC22A8, SLC22A9, SVOPL

Category: MFS;SLC;SLC22